Mammalian target of rapamycin complex 1 (mTORC1) pathway and translation initiation
4EBP-Dependent Signaling Supports West Nile Virus Growth and Protein Expression. Katherine D. Shives, et al. Viruses. 2016 Oct;8(10):287. PMC5086619, F1

The mammalian target of rapamycin complex 1 (mTORC1) pathway and translation initiation. Cellular mTORC1 activity is regulated in part by phosphatidylinositol-3-kinase/protein kinase B (PI3K/Akt) signaling. Phosphorylation of mTOR on residue serine 2448 leads to activation of mTOR and phosphorylation of mTORC1 effector proteins, 70 kDa ribosomal protein S6 kinase 1 (p70S6K) and eukaryotic initiation factor 4E binding protein (4EBP). Phosphorylation-induced activity of p70S6K phosphorylates ribosomal protein S6 (rpS6) and eukaryotic initiation factor 4B (eIF4B) resulting in initiation of specific cap-dependent translation events. mTORC1-dependent phosphorylation of 4EBP leads to dissociation of 4EBP from eIF4E. Free eIF4E binds to the 5′ cap of host mRNAs and forms the eIF4F pre-initiation complex.

Possible Mus musculus genes, matched automatically to the figure's text: Mtor, Deptor, Eif4e, Eif4b
